Operon: ydjM
Organism: Escherichia coli K-12 MG1655
Source: RegulonDB 14.5
Location: 1810211-1810801, forward strand
Promoter sequences: the transcription start is the capital letter

Genes in order:
1. ydjM (b1728): inner membrane protein YdjM

Transcription units:
- ydjM, from promoter ydjMp (sigma70), start -41 from ydjM, sequence gattaatcgtcaatttaagagaaagagttacaccgtcaccacttccgtgcactgtataaaAatcctatactgtacgtatcg; repressed by LexA. Strong evidence, PMID 10760155.
